LCP1 (Homo sapiens): relations recorded in PhosphoSitePlus

LCP1 has its phosphorylation controlled by PRKACA [PMID 10446213, 16625055, 16636079, 17294403, 18452278, 19367720 and 33 more]; PRKCA [PMID 10446213, 16625055, 16636079, 17294403, 18452278, 19367720 and 33 more]; PRKCD [PMID 10446213, 16625055, 16636079, 17294403, 18452278, 19367720 and 33 more]; RPS6KA1 [PMID 10446213, 16625055, 16636079, 17294403, 18452278, 19367720 and 33 more]; RPS6KA3 [PMID 10446213, 16625055, 16636079, 17294403, 18452278, 19367720 and 33 more]; SGK2 [PMID 10446213, 16625055, 16636079, 17294403, 18452278, 19367720 and 33 more]; SGK3 [PMID 10446213, 16625055, 16636079, 17294403, 18452278, 19367720 and 33 more].